2q13 copy number variation syndrome
Organism: Homo sapiens. WikiPathways WP5222.
Classified as: disease pathway; chromosomal duplication syndrome; chromosomal deletion syndrome

The 2q13 copy number variation syndrome can result in the loss of up to 25 protein-coding genes. Patients with 2q13 deletions and duplications had abnormal head size and dysmorphic features (DOI: 10.1002/ajmg.a.37269). 2q13 duplications also caused developmental delay. The abnormal head size in 2q13 could be explained by the changes in FBLN7 gene (DOI: 10.1002/ajmg.a.37269). At the same time, neuropsychiatric impairment in 2q13 may be associated with BCL2L11, ANAPC1, SLC1A1 and MERTK alterations (DOI: 10.1002/ajmg.b.32236).

Interactions (the order is not curated; it follows the arrows of the diagram):
1. LGALS3 [extracelullar space] stimulates MERTK (Mouse cell lines used; PMID 21792939)
2. MERTK is converted to MERTK (PMID 16737840)
3. MERTK stimulates STAT1 (PMID 18421305)
4. STAT1 inhibits SOCS3 (PMID 18421305)
5. STAT1 inhibits SOCS1 (PMID 18421305)
6. SOCS3 stimulates innate immune response
7. SOCS1 stimulates innate immune response
8. TULP1 [extracelullar space] stimulates MERTK (PMID 20978472)
9. GAS6 [extracelullar space] stimulates MERTK (PMID 9160883)
10. ACOXL binds FAD:ACOXL complex (dashed line)
11. FAD:ACOXL complex stimulates [Peroxisomal lipid metabolism] [peroxisome] (PMID 8387517, 8943006)
12. BCL2L11 stimulates [Apoptosis] (PMID 9430630, 11997495, 11734221, 15147734, 14764673)
13. ANAPC1 binds APC/C complex (PMID 25043029)
14. APC/C complex leads to [Regulation of mitotic cell cycle] (PMID 18485873, 11285280, 12070128)
15. FBLN7 binds extracellular matrix (dashed line)
16. extracellular matrix stimulates odontoblast (dashed line; PMID 32429873)
17. odontoblast leads to Teeth development
18. ZC3H8 inhibits GATA3 (dashed line; Murine study; PMID 12077251)
19. ZC3H8 binds transcription elongation factor complex (Drosophila and mammalian systems used; PMID 23932780)
20. transcription elongation factor complex stimulates snRNA transcription by RNA polymerase II (PMID 16239144, 9765293, 24997600, 24097444)
21. ZC3H6 is converted to Exact function unknown
22. RGPD8 leads to Exact function unknown
23. GRB2 binds MERTK (PMID 16737840)
24. PLCG2 (LOC105369213) binds MERTK (PMID 16737840)
25. Endosome leads to AG (catalysed by TMEM87B; PMID 26157166)
26. MAPK1 is converted to MAPK1 (catalysed by MERTK; PMID 16737840)
27. PTK2 is converted to PTK2 (catalysed by MERTK; PMID 16737840)
28. RAC1 is converted to RAC1 (catalysed by MERTK; PMID 16737840)
29. RAC1 stimulates actin cytoskeleton reorganization (PMID 16737840)
30. FILIPPI SYNDROME; FLPIS -- CKAP2L (PMID 25439729)
31. CKAP2L binds microtubule (Mice were used; PMID 24260314, 25439729)
32. microtubule stimulates mitotic spindle assembly
33. macrophage leads to IL1A (KSN nude mice were used; PMID 20081871, 24924428)
34. IL1A stimulates IL2 (PMID 20081871)
35. IL1A stimulates [IL-1 signaling pathway]
36. IL2 stimulates immature T cell proliferation in thymus (PMID 30089912)
37. IL2 stimulates B cell proliferation (PMID 30089912)
38. SLC20A1 -> SLC20A1 (transcription/translation)
39. NT5DC4 leads to Exact function unknown
40. IL37 inhibits IL1B (PMID 29805973)
41. IL37 inhibits IL1RN (PMID 29805973)
42. IL37 inhibits IL1A (PMID 29805973)
43. IL37 inhibits CSF1 (PMID 29805973)
44. IL37 inhibits CSF2 (PMID 29805973)
45. IL37 stimulates Anti-inflammatory cytokines (PMID 29805973)
46. IL37 inhibits IL23A (PMID 29805973)
47. IL37 inhibits CXCL13 (PMID 29805973)
48. IL37 inhibits dendritic cell (PMID 29805973)
49. IL37 inhibits IL6 (PMID 29805973)
50. IL1B stimulates [IL-1 signaling pathway] (PMID 10653850)
51. IL1RN inhibits IL1R1:IL1RAP complex (PMID 29773033)
52. IL1R1:IL1RAP complex stimulates [IL-1 signaling pathway]
53. IL36G binds IL1RL2 (IL36R):IL1RAP complex (PMID 32026417)
54. IL36G binds IL36RN (PMID 32026417)
55. IL1RL2 (IL36R):IL1RAP complex stimulates [MAPK cascade] (PMID 32026417)
56. IL1RL2 (IL36R):IL1RAP complex stimulates [Canonical NF-kB pathway] (PMID 32026417)
57. [Canonical NF-kB pathway] leads to Epithelial inflammatory response
58. IL36RN stimulates [MAPK cascade] (PMID 32026417)
59. IL36RN stimulates [Canonical NF-kB pathway] (PMID 32026417)
60. IL36A binds IL1RL2 (IL36R):IL1RAP complex (PMID 32026417)
61. IL36A binds IL36RN (PMID 32026417)
62. IL1F10 (IL38) leads to immunomodulation (PMID 34830435)
63. TTL stimulates [Carboxyterminal post-translational modifications of tubulin] (Rat brains were used; PMID 25908662, 23358242)
64. POLR1B binds POLR2L:POLR2K:POLR1D:POLR1A:POLR2H:RNA pol I holoenzyme:POLR2F:POLR1E:POLR1G:POLR1C:POLR2E:POLR1H:POLR1B:POLR1F complex (Rat, yeast, mouse, Saccharomyces cerevisiae and bacterial pol were used; PMID 16809778, 10471742, 27418187, 8921381, 9422795)
65. POLR2L:POLR2K:POLR1D:POLR1A:POLR2H:RNA pol I holoenzyme:POLR2F:POLR1E:POLR1G:POLR1C:POLR2E:POLR1H:POLR1B:POLR1F complex stimulates [RNA Polymerase I Transcription] (PMID 18194663, 14969726)
66. CHCHD5 leads to [Mitochondrial protein import] (PMID 16185709)
67. IL36B binds IL1RL2 (IL36R):IL1RAP complex (PMID 32026417)
68. IL36B binds IL36RN (PMID 32026417)
69. IL36RN inhibits IL1RL2 (IL36R):IL1RAP complex (PMID 32026417)
70. ARF6:GDP complex is converted to ARF6:GTP complex (catalysed by PSD4; PMID 12082148)
71. ARL14:GDP complex is converted to ARL14:GTP complex (catalysed by PSD4; PMID 11050434)
72. GDP:proteins complex is converted to proteins:GTP complex (catalysed by PSD4; PMID 24275569)
73. Na⁺ [extracellular] -- Na⁺ [cell] (catalysed by SLC20A1; PMID 16790504, 15641067, 19726692, 10516278, 21586110)
74. Pi [extracellular] -- Pi [cell] (catalysed by SLC20A1; PMID 16790504, 15641067, 19726692, 10516278, 21586110)

Also drawn, without a connecting line: RPL5P9; MIR4435-1HG (MIR4435-2HG); RPS14P4; MIR4435-2; MIR4435-1 (MIR4435-2); MIR4771-1 (MIR4771-2); MIR4771-2; RN7SL297P; HMGN2P23; RNU6-1180P

Genes and proteins (69): RPL5P9, MIR4435-2HG, RPS14P4, MIR4435-2, MIR4771-2, HMGN2P23, RNU6-1180P, IL36RN, POLR2L, SOCS3, TULP1, IL2, CSF1, POLR2K, NT5DC4, IL23A, BCL2L11, IL1B, MERTK, CKAP2L, TTL, GATA3, POLR1D, IL1RN, IL36G, IL38, POLR1A, GRB2, POLR1B, CXCL13, IL1A, PTK2, ANAPC1, GAS6, ACOXL, IL1R1, SOCS1, LGALS3, CSF2, PSD4, POLR2H, FBLN7, IL36R, IL1RAP, RN7SL297P, POLR2F, RGPD8, TMEM87B, SLC20A1, POLR1E, CHCHD5, POLR1G, IL36A, POLR1C, IL37, MAPK1, LOC105369213, ARF6, POLR2E, POLR1H, ZC3H6, ZC3H8, IL6, ARL14, RAC1, IL36B, STAT1, POLR1F, FILIPPI SYNDROME; FLPIS

Metabolites: Pi (CHEBI:43474), GDP (CHEBI:17552), FAD (CHEBI:57692), Na⁺ (CHEBI:29101), proteins (CHEBI:36080), GTP (CHEBI:37565)

Linked pathways: Regulation of mitotic cell cycle; IL-1 signaling pathway; Canonical NF-kB pathway; Apoptosis; MAPK cascade; Mitochondrial protein import; Carboxyterminal post-translational modifications of tubulin; RNA Polymerase I Transcription; Peroxisomal lipid metabolism
Diagram labels: Extracelullar space; Chr2:111,490,116; Legend; Gene or gene product; Metabolite; Peroxisome; MicroRNA or other RNA gene; Pseudogene; Pathway; Binding; Conversion; Stimulation of enzyme or gene leading to its activation or expression; Catalysis of compound by enzyme; Inhibition of function or process; Transcription-translation of gene; Unclear interaction mechanism or unclear intermediates; Chr2:113,966,973; Translocation; Complex; Phosphorylated protein; Associated neuropathology; Extracellular; Cell
References:
- Mouhamad S et al. (2004) B cell receptor-mediated apoptosis of human lymphocytes is associated with a new regulatory pathway of Bim isoform expression. J Immunol. PMID 14764673
- Chen J et al. (1997) Identification of Gas6 as a ligand for Mer, a neural cell adhesion molecule related receptor tyrosine kinase implicated in cellular transformation. Oncogene. PMID 9160883
- Jackson TR et al. (2000) Cytohesins and centaurins: mediators of PI 3-kinase-regulated Arf signaling. Trends Biochem Sci. PMID 11050434
- Panov KI et al. (2006) RNA polymerase I-specific subunit CAST/hPAF49 has a role in the activation of transcription by upstream binding factor. Mol Cell Biol. PMID 16809778
- Prota AE et al. (2013) Structural basis of tubulin tyrosination by tubulin tyrosine ligase. J Cell Biol. PMID 23358242
- Hagting A et al. (2002) Human securin proteolysis is controlled by the spindle checkpoint and reveals when the APC/C switches from activation by Cdc20 to Cdh1. J Cell Biol. PMID 12070128
- Hirata T et al. (2015) Post-Golgi anterograde transport requires GARP-dependent endosome-to-TGN retrograde transport. Mol Biol Cell. PMID 26157166
- Caberoy NB et al. (2010) Tubby and tubby-like protein 1 are new MerTK ligands for phagocytosis. EMBO J. PMID 20978472
- Hannan RD et al. (1998) Affinity purification of mammalian RNA polymerase I. Identification of an associated kinase. J Biol Chem. PMID 9422795
- Jia H et al. (2018) Reviews of Interleukin-37: Functions, Receptors, and Roles in Diseases. Biomed Res Int. PMID 29805973
- Bøttger P et al. (2011) Mapping of the minimal inorganic phosphate transporting unit of human PiT2 suggests a structure universal to PiT-related proteins from all kingdoms of life. BMC Biochem. PMID 21586110
- Archambault J et al. (1998) FCP1, the RAP74-interacting subunit of a human protein phosphatase that dephosphorylates the carboxyl-terminal domain of RNA polymerase IIO. J Biol Chem. PMID 9765293
- Beck L et al. (2009) Identification of a novel function of PiT1 critical for cell proliferation and independent of its phosphate transport activity. J Biol Chem. PMID 19726692
- Ni Z et al. (2014) RPRD1A and RPRD1B are human RNA polymerase II C-terminal domain scaffolds for Ser5 dephosphorylation. Nat Struct Mol Biol. PMID 24997600
- Geley S et al. (2001) Anaphase-promoting complex/cyclosome-dependent proteolysis of human cyclin A starts at the beginning of mitosis and is not subject to the spindle assembly checkpoint. J Cell Biol. PMID 11285280
- Watari K et al. (2014) Tumor-derived interleukin-1 promotes lymphangiogenesis and lymph node metastasis through M2-type macrophages. PLoS One. PMID 24924428
- Spolski R et al. (2018) Biology and regulation of IL-2: from molecular mechanisms to human therapy. Nat Rev Immunol. PMID 30089912
- Baillat D et al. (2005) Integrator, a multiprotein mediator of small nuclear RNA processing, associates with the C-terminal repeat of RNA polymerase II. Cell. PMID 16239144
- O'Reilly D et al. (2014) Human snRNA genes use polyadenylation factors to promote efficient transcription termination. Nucleic Acids Res. PMID 24097444
- Riley KN et al. (2015) Recurrent deletions and duplications of chromosome 2q11.2 and 2q13 are associated with variable outcomes. Am J Med Genet A. PMID 26227573
- Chen JZ et al. (2004) Over-expression of Bim alpha3, a novel isoform of human Bim, result in cell apoptosis. Int J Biochem Cell Biol. PMID 15147734
- Baumgart E et al. (1996) Molecular characterization of the human peroxisomal branched-chain acyl-CoA oxidase: cDNA cloning, chromosomal assignment, tissue distribution, and evidence for the absence of the protein in Zellweger syndrome. Proc Natl Acad Sci U S A. PMID 8943006
- Caberoy NB et al. (2012) Galectin-3 is a new MerTK-specific eat-me signal. J Cell Physiol. PMID 21792939
- Esmaeilzadeh A et al. (2021) Immunobiological Properties and Clinical Applications of Interleukin-38 for Immune-Mediated Disorders: A Systematic Review Study. Int J Mol Sci. PMID 34830435
- Marani M et al. (2002) Identification of novel isoforms of the BH3 domain protein Bim which directly activate Bax to trigger apoptosis. Mol Cell Biol. PMID 11997495
- Hafizi S et al. (2006) Signalling and functional diversity within the Axl subfamily of receptor tyrosine kinases. Cytokine Growth Factor Rev. PMID 16737840
- Hofmann S et al. (2005) Functional and mutational characterization of human MIA40 acting during import into the mitochondrial intermembrane space. J Mol Biol. PMID 16185709
- Lennard AC (2017) lnterleukin-1 Receptor Antagonist. Crit Rev Immunol. PMID 29773033
- Hu D et al. (2013) The little elongation complex functions at initiation and elongation phases of snRNA gene transcription. Mol Cell. PMID 23932780
- Zhou L et al. (2021) Interleukin-36: Structure, Signaling and Function. Adv Exp Med Biol. PMID 32026417
- Derrien V et al. (2002) A conserved C-terminal domain of EFA6-family ARF6-guanine nucleotide exchange factors induces lengthening of microvilli-like membrane protrusions. J Cell Sci. PMID 12082148
- Hwang ES et al. (2002) Transcriptional regulation of GATA-3 by an intronic regulatory region and fetal liver zinc finger protein 1. J Immunol. PMID 12077251
- Barisic M et al. (2015) Mitosis. Microtubule detyrosination guides chromosomes during mitosis. Science. PMID 25908662
- O'Connor L et al. (1998) Bim: a novel member of the Bcl-2 family that promotes apoptosis. EMBO J. PMID 9430630
- Costain G et al. (2014) Adult neuropsychiatric expression and familial segregation of 2q13 duplications. Am J Med Genet B Neuropsychiatr Genet. PMID 24807792
- Hannan RD et al. (1999) Identification of a mammalian RNA polymerase I holoenzyme containing components of the DNA repair/replication system. Nucleic Acids Res. PMID 10471742
- Hussain MS et al. (2014) Mutations in CKAP2L, the human homolog of the mouse Radmis gene, cause Filippi syndrome. Am J Hum Genet. PMID 25439729
- Pilsl M et al. (2016) Structure of the initiation-competent RNA polymerase I and its implication for transcription. Nat Commun. PMID 27418187
- Bian Y et al. (2014) An enzyme assisted RP-RPLC approach for in-depth analysis of human liver phosphoproteome. J Proteomics. PMID 24275569
- U M et al. (2001) Molecular cloning and characterization of six novel isoforms of human Bim, a member of the proapoptotic Bcl-2 family. FEBS Lett. PMID 11734221
- Comai L (2004) Mechanism of RNA polymerase I transcription. Adv Protein Chem. PMID 14969726
- Sims JE et al. (2010) The IL-1 family: regulators of immunity. Nat Rev Immunol. PMID 20081871
- Wen L et al. (2008) Efficient protein expression from the endogenous RNA polymerase I promoter using a human ribosomal DNA targeting vector. Biochem Biophys Res Commun. PMID 18194663
- Bøttger P et al. (2006) Characterization of transport mechanisms and determinants critical for Na+-dependent Pi symport of the PiT family paralogs human PiT1 and PiT2. Am J Physiol Cell Physiol. PMID 16790504
- Tominaga K et al. (2000) IL-12 synergizes with IL-18 or IL-1beta for IFN-gamma production from human T cells. Int Immunol. PMID 10653850
- Fernandes I et al. (1999) NaPO(4) cotransport type III (PiT1) expression in human embryonic kidney cells and regulation by PTH. Am J Physiol. PMID 10516278
- Yumoto T et al. (2013) Radmis, a novel mitotic spindle protein that functions in cell division of neural progenitors. PLoS One. PMID 24260314
- Chakraborty P et al. (2020) The role of adhesion protein Fibulin7 in development and diseases. Mol Med. PMID 32429873
- Seither P et al. (1996) Molecular cloning of RPA2, the gene encoding the second largest subunit of mouse RNA polymerase I. Genomics. PMID 8921381
- Lemke G et al. (2008) Immunobiology of the TAM receptors. Nat Rev Immunol. PMID 18421305
- Jin L et al. (2008) Mechanism of ubiquitin-chain formation by the human anaphase-promoting complex. Cell. PMID 18485873
- Chang LF et al. (2014) Molecular architecture and mechanism of the anaphase-promoting complex. Nature. PMID 25043029
- Cecil DL et al. (2005) Role of interleukin-8 in PiT-1 expression and CXCR1-mediated inorganic phosphate uptake in chondrocytes. Arthritis Rheum. PMID 15641067
- Vanhove GF et al. (1993) The CoA esters of 2-methyl-branched chain fatty acids and of the bile acid intermediates di- and trihydroxycoprostanic acidsare oxidized by one single peroxisomal branched chain acyl-CoA oxidase in human liver and kidney. J Biol Chem. PMID 8387517